Reaction catalysed:
- (6R)-5,10-methylene-5,6,7,8-tetrahydrofolate + 3-methyl-2-oxobutanoate + H2O = 2-dehydropantoate + (6S)-5,6,7,8-tetrahydrofolate
Rhea reactions: (6R)-5,10-methylene-5,6,7,8-tetrahydrofolate + 3-methyl-2-oxobutanoate + H2O = 2-dehydropantoate + (6S)-5,6,7,8-tetrahydrofolate (RHEA:11824)
Cofactors recorded on its proteins: Mg(2+) (572), Co(2+) (2), Zn(2+) (2), Mn(2+) (1), Ni(2+) (1), Ca(2+) (1)
Pathways recorded on its proteins:
- Cofactor biosynthesis; (R)-pantothenate biosynthesis; (R)-pantoate from 3-methyl-2-oxobutanoate (545)
- Cofactor biosynthesis; coenzyme A biosynthesis (30)

Swiss-Prot proteins (575 in 560 organisms):
- Acaryochloris marina (strain MBIC 11017): panB (B0BYP7)
- Acetivibrio thermocellus (strain ATCC 27405 / DSM 1237 / JCM 9322 / NBRC 103400 / NCIMB 10682 / NRRL B-4536 / VPI 7372) (Clostridium thermocellum): panB (A3DDV7)
- Acidithiobacillus ferrooxidans (strain ATCC 23270 / DSM 14882 / CIP 104768 / NCIMB 8455) (Ferrobacillus ferrooxidans (strain ATCC 23270)): panB (B7JBM8)
- Acidithiobacillus ferrooxidans (strain ATCC 53993 / BNL-5-31) (Leptospirillum ferrooxidans (ATCC 53993)): panB (B5ES07)
- Acidothermus cellulolyticus (strain ATCC 43068 / DSM 8971 / 11B): panB (A0LTD0)
- Acidovorax sp. (strain JS42): panB (A1WBI7)
- Acinetobacter baumannii (strain AB0057): panB (B7I682)
- Acinetobacter baumannii (strain AB307-0294): panB (B7H011)
- Acinetobacter baumannii (strain ACICU): panB (B2HTG4)
- Acinetobacter baumannii (strain AYE): panB (B0V5M5)
- Acinetobacter baumannii (strain SDF): panB (B0VKK4)
- Acinetobacter baylyi (strain ATCC 33305 / BD413 / ADP1): panB (Q6F854)
- Aeromonas hydrophila subsp. hydrophila (strain ATCC 7966 / DSM 30187 / BCRC 13018 / CCUG 14551 / JCM 1027 / KCTC 2358 / NCIMB 9240 / NCTC 8049): panB (A0KP07)
- Aeromonas salmonicida (strain A449): panB (A4SJ61)
- Aeropyrum pernix (strain ATCC 700893 / DSM 11879 / JCM 9820 / NBRC 100138 / K1): panB (Q9YE97)
- Afipia carboxidovorans (strain ATCC 49405 / DSM 1227 / KCTC 32145 / OM5) (Oligotropha carboxidovorans): panB (B6JGY0)
- Agrobacterium fabrum (strain C58 / ATCC 33970) (Agrobacterium tumefaciens (strain C58)): panB (Q8UA91)
- Albidiferax ferrireducens (strain ATCC BAA-621 / DSM 15236 / T118) (Rhodoferax ferrireducens): panB (Q21U09)
- Alcanivorax borkumensis (strain ATCC 700651 / DSM 11573 / NCIMB 13689 / SK2): panB (Q0VSR3)
- Aliarcobacter butzleri (strain RM4018) (Arcobacter butzleri): panB (A8EVP8)
- Aliivibrio fischeri (strain ATCC 700601 / ES114) (Vibrio fischeri): panB1 (Q5E2T2), panB2 (Q5DZU8)
- Aliivibrio fischeri (strain MJ11) (Vibrio fischeri): panB (B5FB05)
- Aliivibrio salmonicida (strain LFI1238) (Vibrio salmonicida (strain LFI1238)): panB (B6ELE1)
- Alkalilimnicola ehrlichii (strain ATCC BAA-1101 / DSM 17681 / MLHE-1): panB (Q0AB69)
- Alkaliphilus metalliredigens (strain QYMF): panB (A6TMH9)
- Alteromonas mediterranea (strain DSM 17117 / CIP 110805 / LMG 28347 / Deep ecotype): panB (B4RYN8)
- Anaeromyxobacter dehalogenans (strain 2CP-C): panB (Q2IFU2)
- Anaeromyxobacter dehalogenans (strain ATCC BAA-258 / DSM 21875 / 2CP-1): panB (B8J7G7)
- Anaeromyxobacter sp. (strain Fw109-5): panB (A7HGZ2)
- Anaeromyxobacter sp. (strain K): panB (B4UDZ3)
- Anaplasma marginale (strain Florida): panB (B9KHN0)
- Anaplasma marginale (strain St. Maries): panB (Q5PBP6)
- Aquifex aeolicus (strain VF5): panB (O67783)
- Arabidopsis thaliana (Mouse-ear cress): KPHMT1 (O82357), KPHMT2 (Q9M315)
- Aromatoleum aromaticum (strain DSM 19018 / LMG 30748 / EbN1) (Azoarcus sp. (strain EbN1)): panB (Q5NXQ3)
- Arthrobacter sp. (strain FB24): panB (A0JVB5)
- Aspergillus nidulans (strain FGSC A4 / ATCC 38163 / CBS 112.46 / NRRL 194 / M139) (Emericella nidulans): panB (Q9Y7B6)
- Azoarcus olearius: panB (A1KAA5)
- Azobacteroides pseudotrichonymphae genomovar. CFP2: panB (B6YS36)
- Bacillus anthracis: panB (Q81ST3)
- Bacillus anthracis (strain A0248): panB (C3P5Q9)
- Bacillus anthracis (strain CDC 684 / NRRL 3495): panB (C3L8Q0)
- Bacillus cereus (strain 03BB102): panB (C1EN36)
- Bacillus cereus (strain AH187): panB (B7HL53)
- Bacillus cereus (strain AH820): panB (B7JHQ6)
- Bacillus cereus (strain ATCC 10987 / NRS 248): panB (Q73AV4)
- Bacillus cereus (strain ATCC 14579 / DSM 31 / CCUG 7414 / JCM 2152 / NBRC 15305 / NCIMB 9373 / NCTC 2599 / NRRL B-3711): panB (Q81FN7)
- Bacillus cereus (strain B4264): panB (B7HHU3)
- Bacillus cereus (strain G9842): panB (B7IPB7)
- Bacillus cereus (strain ZK / E33L): panB (Q63DJ3)
- Bacillus cytotoxicus (strain DSM 22905 / CIP 110041 / 391-98 / NVH 391-98): panB (A7GN76)
- Bacillus licheniformis (strain ATCC 14580 / DSM 13 / JCM 2505 / CCUG 7422 / NBRC 12200 / NCIMB 9375 / NCTC 10341 / NRRL NRS-1264 / Gibson 46): panB (Q65I56)
- Bacillus mycoides (strain KBAB4) (Bacillus weihenstephanensis): panB (A9VME9)
- Bacillus pumilus (strain SAFR-032): panB (A8FEH7)
- Bacillus subtilis (strain 168): panB (P52996)
- Bacillus thuringiensis (strain Al Hakam): panB (A0RBZ2)
- Bacillus thuringiensis subsp. konkukian (strain 97-27): panB (Q6HL16)
- Bacillus velezensis (strain DSM 23117 / BGSC 10A6 / LMG 26770 / FZB42) (Bacillus amyloliquefaciens subsp. plantarum): panB (A7Z5Z4)
- Bacteroides fragilis (strain ATCC 25285 / DSM 2151 / CCUG 4856 / JCM 11019 / LMG 10263 / NCTC 9343 / Onslow / VPI 2553 / EN-2): panB (Q5LD96)
- Bacteroides fragilis (strain YCH46): panB (Q64UB9)
- Bacteroides thetaiotaomicron (strain ATCC 29148 / DSM 2079 / JCM 5827 / CCUG 10774 / NCTC 10582 / VPI-5482 / E50): panB (Q8A9W7)
- Bartonella bacilliformis (strain ATCC 35685 / KC583 / Herrer 020/F12,63): panB (A1US40)
- Bartonella henselae (strain ATCC 49882 / DSM 28221 / CCUG 30454 / Houston 1) (Rochalimaea henselae): panB (Q6G5H3)
- Bartonella quintana (strain Toulouse) (Rochalimaea quintana): panB (Q6G078)
- Bartonella tribocorum (strain DSM 28219 / CCUG 45778 / CIP 105476 / IBS 506): panB (A9IRP2)
- Baumannia cicadellinicola subsp. Homalodisca coagulata: panB (Q1LTN1)
- Bdellovibrio bacteriovorus (strain ATCC 15356 / DSM 50701 / NCIMB 9529 / HD100): panB (Q6MHI3)
- Bordetella bronchiseptica (strain ATCC BAA-588 / NCTC 13252 / RB50) (Alcaligenes bronchisepticus): panB (Q7WER7)
- Bordetella parapertussis (strain 12822 / ATCC BAA-587 / NCTC 13253): panB (Q7W3E7)
- Bordetella pertussis (strain Tohama I / ATCC BAA-589 / NCTC 13251): panB (Q7VV53)
- Bordetella petrii (strain ATCC BAA-461 / DSM 12804 / CCUG 43448 / CIP 107267 / Se-1111R): panB (A9IHJ7)
- Bradyrhizobium diazoefficiens (strain JCM 10833 / BCRC 13528 / IAM 13628 / NBRC 14792 / USDA 110): panB1 (Q89TZ6), panB2 (Q9AMS0), panB3 (Q89MZ4)
- Brucella abortus (strain 2308): panB (Q2YPI1)
- Brucella abortus (strain S19): panB (B2S9H9)
- Brucella abortus biovar 1 (strain 9-941): panB (Q57F29)
- Brucella canis (strain ATCC 23365 / NCTC 10854 / RM-666): panB (A9M8B3)
- Brucella melitensis biotype 1 (strain ATCC 23456 / CCUG 17765 / NCTC 10094 / 16M): panB (P65654)
- Brucella melitensis biotype 2 (strain ATCC 23457): panB (C0RH46)
- Brucella suis (strain ATCC 23445 / NCTC 10510): panB (B0CJW1)
- Brucella suis biovar 1 (strain 1330): panB (P65655)
- Buchnera aphidicola subsp. Acyrthosiphon pisum (strain 5A): panB (B8D8Z6)
- Buchnera aphidicola subsp. Acyrthosiphon pisum (strain APS) (Acyrthosiphon pisum symbiotic bacterium): panB (P57293)
- Buchnera aphidicola subsp. Acyrthosiphon pisum (strain Tuc7): panB (B8D7A1)
- Buchnera aphidicola subsp. Schizaphis graminum (strain Sg): panB (Q8K9U6)
- Burkholderia ambifaria (strain ATCC BAA-244 / DSM 16087 / CCUG 44356 / LMG 19182 / AMMD) (Burkholderia cepacia (strain AMMD)): panB1 (Q0BI15), panB2 (Q0B4Z6)
- Burkholderia cenocepacia (strain HI2424): panB1 (A0K4T1), panB2 (A0AXR0)
- Burkholderia lata (strain ATCC 17760 / DSM 23089 / LMG 22485 / NCIMB 9086 / R18194 / 383): panB1 (Q391N3), panB2 (Q39JC5)
- Burkholderia mallei (strain ATCC 23344): panB (Q62HD8)
- Burkholderia mallei (strain NCTC 10229): panB (A2S561)
- Burkholderia mallei (strain NCTC 10247): panB (A3MN95)
- Burkholderia mallei (strain SAVP1): panB (A1V0V0)
- Burkholderia multivorans (strain ATCC 17616 / 249): panB (A9AGB5)
- Burkholderia orbicola (strain AU 1054): panB (Q1BYX0)
- Burkholderia pseudomallei (strain 1106a): panB (A3NYX3)
- Burkholderia pseudomallei (strain 1710b): panB (Q3JP15)
- Burkholderia pseudomallei (strain 668): panB (A3ND64)
- Burkholderia pseudomallei (strain K96243): panB (Q63R49)
- Burkholderia thailandensis (strain ATCC 700388 / DSM 13276 / CCUG 48851 / CIP 106301 / E264): panB (Q2SYZ1)
- Burkholderia vietnamiensis (strain G4 / LMG 22486) (Burkholderia cepacia (strain R1808)): panB (A4JBS4)
- Caldicellulosiruptor bescii (strain ATCC BAA-1888 / DSM 6725 / KCTC 15123 / Z-1320) (Anaerocellum thermophilum): panB (B9ML78)
- Caldicellulosiruptor saccharolyticus (strain ATCC 43494 / DSM 8903 / Tp8T 6331): panB (A4XMZ4)
- Caldivirga maquilingensis (strain ATCC 700844 / DSM 13496 / JCM 10307 / IC-167): panB (A8MAX6)
- Campylobacter concisus (strain 13826): panB (A7ZEL6)
- Campylobacter curvus (strain 525.92): panB (A7GZP8)
- Campylobacter fetus subsp. fetus (strain 82-40): panB (A0RN82)
- Campylobacter jejuni (strain RM1221): panB (Q5HWH3)
- Campylobacter jejuni subsp. doylei (strain ATCC BAA-1458 / RM4099 / 269.97): panB (A7H574)
- Campylobacter jejuni subsp. jejuni serotype O:2 (strain ATCC 700819 / NCTC 11168): panB (Q9PIK1)
- Campylobacter jejuni subsp. jejuni serotype O:23/36 (strain 81-176): panB (Q29W37)
- Campylobacter jejuni subsp. jejuni serotype O:6 (strain 81116 / NCTC 11828): panB (A8FK87)
- Carboxydothermus hydrogenoformans (strain ATCC BAA-161 / DSM 6008 / Z-2901): panB (Q3A9L0)
- Caulobacter vibrioides (strain ATCC 19089 / CIP 103742 / CB 15) (Caulobacter crescentus): panB (Q9A7R9)
- Caulobacter vibrioides (strain NA1000 / CB15N) (Caulobacter crescentus): panB (B8GVL8)
- Cenarchaeum symbiosum (strain A): panB (A0RXQ5)
- Cereibacter sphaeroides (strain ATCC 17023 / DSM 158 / JCM 6121 / CCUG 31486 / LMG 2827 / NBRC 12203 / NCIMB 8253 / ATH 2.4.1.) (Rhodobacter sphaeroides): panB (Q3J5N1)
- Cereibacter sphaeroides (strain ATCC 17025 / ATH 2.4.3) (Rhodobacter sphaeroides): panB (A4WVH0)
- Cereibacter sphaeroides (strain ATCC 17029 / ATH 2.4.9) (Rhodobacter sphaeroides): panB (A3PGQ2)
- Chelativorans sp. (strain BNC1): panB (Q11F82)
- Chlorobaculum parvum (strain DSM 263 / NCIMB 8327) (Chlorobium vibrioforme subsp. thiosulfatophilum): panB (B3QMS8)
- Chlorobaculum tepidum (strain ATCC 49652 / DSM 12025 / NBRC 103806 / TLS) (Chlorobium tepidum): panB (Q8KCS2)
- Chlorobium chlorochromatii (strain CaD3): panB (Q3AS53)
- Chlorobium limicola (strain DSM 245 / NBRC 103803 / 6330): panB (B3EDF1)
- Chlorobium luteolum (strain DSM 273 / BCRC 81028 / 2530) (Pelodictyon luteolum): panB (Q3B394)
- Chlorobium phaeobacteroides (strain BS1): panB (B3EQ18)
- Chlorobium phaeobacteroides (strain DSM 266 / SMG 266 / 2430): panB (A1BH02)
- Chlorobium phaeovibrioides (strain DSM 265 / 1930) (Prosthecochloris vibrioformis (strain DSM 265)): panB (A4SE31)
- Chloroflexus aggregans (strain MD-66 / DSM 9485): panB (B8G644)
- Chloroflexus aurantiacus (strain ATCC 29364 / DSM 637 / Y-400-fl): panB (B9LII0)
- Chloroflexus aurantiacus (strain ATCC 29366 / DSM 635 / J-10-fl): panB (A9WFR7)
- Christiangramia forsetii (strain DSM 17595 / CGMCC 1.15422 / KT0803) (Gramella forsetii): panB (A0M360)
- Chromobacterium violaceum (strain ATCC 12472 / DSM 30191 / JCM 1249 / CCUG 213 / NBRC 12614 / NCIMB 9131 / NCTC 9757 / MK): panB (Q7NXJ1)
- Chromohalobacter israelensis (strain ATCC BAA-138 / DSM 3043 / CIP 106854 / NCIMB 13768 / 1H11) (Chromohalobacter salexigens): panB (Q1QSZ9)
- Citrifermentans bemidjiense (strain ATCC BAA-1014 / DSM 16622 / JCM 12645 / Bem) (Geobacter bemidjiensis): panB (B5E846)
- Citrobacter koseri (strain ATCC BAA-895 / CDC 4225-83 / SGSC4696): panB (A8ALE9)
- Clostridioides difficile (strain 630) (Peptoclostridium difficile): panB (Q18C32)
- Clostridium acetobutylicum (strain ATCC 824 / DSM 792 / JCM 1419 / IAM 19013 / LMG 5710 / NBRC 13948 / NRRL B-527 / VKM B-1787 / 2291 / W): panB (Q97F39)
- Clostridium beijerinckii (strain ATCC 51743 / NCIMB 8052) (Clostridium acetobutylicum): panB (A6LWN6)
- Clostridium botulinum (strain 657 / Type Ba4): panB (C3L035)
- Clostridium botulinum (strain ATCC 19397 / Type A): panB (A7FR60)
- Clostridium botulinum (strain Alaska E43 / Type E3): panB (B2V1L8)
- Clostridium botulinum (strain Kyoto / Type A2): panB (C1FS97)
- Clostridium botulinum (strain Langeland / NCTC 10281 / Type F): panB (A7GAI6)
- Clostridium botulinum (strain Loch Maree / Type A3): panB (B1KUY7)
- Clostridium botulinum (strain Okra / Type B1): panB (B1IEL6)
- Clostridium kluyveri (strain ATCC 8527 / DSM 555 / NBRC 12016 / NCIMB 10680 / K1): panB (A5N5W0)
- Clostridium novyi (strain NT): panB (A0PXQ3)
- Colwellia psychrerythraea (strain 34H / ATCC BAA-681) (Vibrio psychroerythus): panB (Q47W60)
- Corynebacterium diphtheriae (strain ATCC 700971 / NCTC 13129 / Biotype gravis): panB (Q6NEB7)
- Corynebacterium efficiens (strain DSM 44549 / YS-314 / AJ 12310 / JCM 11189 / NBRC 100395): panB (Q8FUA5)
- Corynebacterium glutamicum (strain ATCC 13032 / DSM 20300 / JCM 1318 / BCRC 11384 / CCUG 27702 / LMG 3730 / NBRC 12168 / NCIMB 10025 / NRRL B-2784 / 534): panB (Q9X712)
- Corynebacterium glutamicum (strain R): panB (A4QAA6)
- Corynebacterium jeikeium (strain K411): panB (Q4JWH1)
- Coxiella burnetii (strain CbuG_Q212) (Coxiella burnetii (strain Q212)): panB (B6J1Q3)
- Coxiella burnetii (strain CbuK_Q154) (Coxiella burnetii (strain Q154)): panB (B6J9H8)
- Coxiella burnetii (strain Dugway 5J108-111): panB (A9KEG7)
- Coxiella burnetii (strain RSA 493 / Nine Mile phase I): panB (Q83EA2)
- Cronobacter sakazakii (strain ATCC BAA-894) (Enterobacter sakazakii): panB (A7MGP6)
- Cupriavidus metallidurans (strain ATCC 43123 / DSM 2839 / NBRC 102507 / CH34) (Ralstonia metallidurans): panB (Q1LJ86)
- Cupriavidus necator (strain ATCC 17699 / DSM 428 / KCTC 22496 / NCIMB 10442 / H16 / Stanier 337) (Ralstonia eutropha): panB (Q0K762)
- Cupriavidus pinatubonensis (strain JMP 134 / LMG 1197) (Cupriavidus necator (strain JMP 134)): panB (Q46XJ2)
- Cupriavidus taiwanensis (strain DSM 17343 / BCRC 17206 / CCUG 44338 / CIP 107171 / LMG 19424 / R1) (Ralstonia taiwanensis (strain LMG 19424)): panB (B3R6G5)
- Cyanothece sp. (strain PCC 7425 / ATCC 29141): panB (B8HWP9)
- Cytophaga hutchinsonii (strain ATCC 33406 / DSM 1761 / CIP 103989 / NBRC 15051 / NCIMB 9469 / D465): panB (Q11Q55)
- Dechloromonas aromatica (strain RCB): panB (Q47B66)
- Dehalococcoides mccartyi (strain ATCC BAA-2100 / JCM 16839 / KCTC 5957 / BAV1): panB (A5FR68)
- Dehalococcoides mccartyi (strain ATCC BAA-2266 / KCTC 15142 / 195) (Dehalococcoides ethenogenes (strain 195)): panB (Q3Z8B4)
- Dehalococcoides mccartyi (strain CBDB1): panB (Q3ZXG0)
- Deinococcus deserti (strain DSM 17065 / CIP 109153 / LMG 22923 / VCD115): panB (C1CX98)
- Deinococcus geothermalis (strain DSM 11300 / CIP 105573 / AG-3a): panB (Q1J1C0)
- Deinococcus radiodurans (strain ATCC 13939 / DSM 20539 / JCM 16871 / CCUG 27074 / LMG 4051 / NBRC 15346 / NCIMB 9279 / VKM B-1422 / R1): panB (Q9RR81)
- Delftia acidovorans (strain DSM 14801 / SPH-1): panB (A9BV02)
- Desulfatibacillum aliphaticivorans: panB (B8FFR9)
- Desulfitobacterium hafniense (strain DSM 10664 / DCB-2): panB (B8G1S3)
- Desulfitobacterium hafniense (strain Y51): panB (Q250S5)
- Desulforapulum autotrophicum (strain ATCC 43914 / DSM 3382 / VKM B-1955 / HRM2) (Desulfobacterium autotrophicum): panB (C0QFH9)
- Desulfotalea psychrophila (strain LSv54 / DSM 12343): panB (Q6AJ44)
- Ectopseudomonas mendocina (strain ymp) (Pseudomonas mendocina): panB (A4XYC4)
- Edwardsiella ictaluri (strain 93-146): panB (C5B9K6)
- Endomicrobium trichonymphae: panB (B1GZJ8)
- Enterobacter sp. (strain 638): panB (A4W6N8)
- Enterococcus faecalis (strain ATCC 700802 / V583): panB (Q833S5)
- Erwinia tasmaniensis (strain DSM 17950 / CFBP 7177 / CIP 109463 / NCPPB 4357 / Et1/99): panB (B2VD19)
- Erythrobacter litoralis (strain HTCC2594): panB (Q2NAY0)
- Escherichia coli (strain 55989 / EAEC): panB (B7LGJ6)
- Escherichia coli (strain ATCC 8739 / DSM 1576 / NBRC 3972 / NCIMB 8545 / WDCM 00012 / Crooks): panB (B1IQK6)
- Escherichia coli (strain K12 / DH10B): panB (B1XCA9)
- Escherichia coli (strain K12 / MC4100 / BW2952): panB (C4ZRM7)
- Escherichia coli (strain K12): panB (P31057)
- Escherichia coli (strain SE11): panB (B6HZA9)
- Escherichia coli (strain SMS-3-5 / SECEC): panB (B1LGT6)
- Escherichia coli (strain UTI89 / UPEC): panB (Q1RG56)
- Escherichia coli O127:H6 (strain E2348/69 / EPEC): panB (B7UII2)
- Escherichia coli O139:H28 (strain E24377A / ETEC): panB (A7ZHM4)
- Escherichia coli O157:H7: panB (Q8X929)
- Escherichia coli O157:H7 (strain EC4115 / EHEC): panB (B5YZH1)
- Escherichia coli O17:K52:H18 (strain UMN026 / ExPEC): panB (B7N804)
- Escherichia coli O1:K1 / APEC: panB (A1A7I0)
- Escherichia coli O45:K1 (strain S88 / ExPEC): panB (B7MBB7)
- Escherichia coli O6:H1 (strain CFT073 / ATCC 700928 / UPEC): panB (Q8FL30)
- Escherichia coli O6:K15:H31 (strain 536 / UPEC): panB (Q0TLJ8)
- Escherichia coli O7:K1 (strain IAI39 / ExPEC): panB (B7NI94)
- Escherichia coli O8 (strain IAI1): panB (B7M175)
- Escherichia coli O81 (strain ED1a): panB (B7MNZ6)
- Escherichia coli O9:H4 (strain HS): panB (A7ZW83)
- Escherichia fergusonii (strain ATCC 35469 / DSM 13698 / CCUG 18766 / IAM 14443 / JCM 21226 / LMG 7866 / NBRC 102419 / NCTC 12128 / CDC 0568-73): panB (B7LW41)
- Exiguobacterium artemiae (strain DSM 17290 / CCUG 55495 / CIP 109462 / JCM 13490 / 255-15) (Exiguobacterium sibiricum): panB (B1YHQ9)
- Exiguobacterium sp. (strain ATCC BAA-1283 / AT1b): panB (C4L6Q0)
- Flavobacterium johnsoniae (strain ATCC 17061 / DSM 2064 / JCM 8514 / BCRC 14874 / CCUG 350202 / NBRC 14942 / NCIMB 11054 / UW101) (Cytophaga johnsonae): panB (A5FAQ5)
- Francisella tularensis subsp. holarctica (strain FTNF002-00 / FTA): panB (A7NB32)
- Francisella tularensis subsp. holarctica (strain LVS): panB (Q2A4C6)
- Francisella tularensis subsp. holarctica (strain OSU18): panB (Q0BMQ5)
- Francisella tularensis subsp. mediasiatica (strain FSC147): panB (B2SFS9)
- Francisella tularensis subsp. novicida (strain ATCC 15482 / CCUG 33449 / U112): panB (A0Q7L2)
- Francisella tularensis subsp. tularensis (strain FSC 198): panB (Q14GL1)
- Francisella tularensis subsp. tularensis (strain SCHU S4 / Schu 4): panB (Q5NF58)
- Francisella tularensis subsp. tularensis (strain WY96-3418): panB (A4IWW6)
- Frankia alni (strain DSM 45986 / CECT 9034 / ACN14a): panB (Q0RFD5)
- Frankia casuarinae (strain DSM 45818 / CECT 9043 / HFP020203 / CcI3): panB (Q2J886)
- Geobacillus kaustophilus (strain HTA426): panB (Q5KXX2)
- Geobacillus sp. (strain WCH70): panB (C5D3B3)
- Geobacillus thermodenitrificans (strain NG80-2): panB (A4IQ61)
- Geobacter metallireducens (strain ATCC 53774 / DSM 7210 / GS-15): panB (Q39V51)
- Geobacter sulfurreducens (strain ATCC 51573 / DSM 12127 / PCA): panB (Q74CG8)
- Geotalea daltonii (strain DSM 22248 / JCM 15807 / FRC-32) (Geobacter daltonii): panB (B9M2A3)
- Geotalea uraniireducens (strain Rf4) (Geobacter uraniireducens): panB (A5G3A0)
- Gillisella ampelina (strain ATCC BAA-846 / DSM 112012 / S4) (Agrobacterium vitis): panB (B9JXS3)
- Gloeobacter violaceus (strain ATCC 29082 / PCC 7421): panB (Q7NMK3)
- Gluconacetobacter diazotrophicus (strain ATCC 49037 / DSM 5601 / CCUG 37298 / CIP 103539 / LMG 7603 / PAl5): panB (A9H9N2)
- Granulibacter bethesdensis (strain ATCC BAA-1260 / CGDNIH1): panB (Q0BSQ3)
- Hahella chejuensis (strain KCTC 2396): panB1 (Q2SNS0), panB2 (Q2S8W3)
- Halalkalibacterium halodurans (strain ATCC BAA-125 / DSM 18197 / FERM 7344 / JCM 9153 / C-125) (Bacillus halodurans): panB (Q9KC87)
- Haloarcula marismortui (strain ATCC 43049 / DSM 3752 / JCM 8966 / VKM B-1809) (Halobacterium marismortui): panB (Q5V3P6)
- Halobacterium salinarum (strain ATCC 29341 / DSM 671 / R1): panB (B0R5P8)
- Halobacterium salinarum (strain ATCC 700922 / JCM 11081 / NRC-1) (Halobacterium halobium): panB (Q9HPT6)
- Halorhodospira halophila (strain DSM 244 / SL1) (Ectothiorhodospira halophila (strain DSM 244 / SL1)): panB (A1WUU5)
- Helicobacter acinonychis (strain Sheeba): panB (Q17WP8)
- Helicobacter hepaticus (strain ATCC 51449 / 3B1): panB (Q7VIU7)
- Helicobacter pylori (strain ATCC 700392 / 26695) (Campylobacter pylori): panB (O25698)
- Helicobacter pylori (strain DSM 105292 / G27): panB (B5ZAF6)
- Helicobacter pylori (strain HPAG1): panB (Q1CUB6)
- Helicobacter pylori (strain J99 / ATCC 700824) (Campylobacter pylori J99): panB (Q9ZM56)
- Helicobacter pylori (strain P12): panB (B6JKW5)
- Helicobacter pylori (strain Shi470): panB (B2USM4)
- Heliobacterium modesticaldum (strain ATCC 51547 / Ice1): panB (B0TC10)
- Herpetosiphon aurantiacus (strain ATCC 23779 / DSM 785 / 114-95): panB (A9B2U4)
- Hydrogenovibrio crunogenus (strain DSM 25203 / XCL-2) (Thiomicrospira crunogena): panB (Q31FF5)
- Hyperthermus butylicus (strain DSM 5456 / JCM 9403 / PLM1-5): panB (A2BMY4)
- Hyphomonas neptunium (strain ATCC 15444): panB (Q0C444)
- Idiomarina loihiensis (strain ATCC BAA-735 / DSM 15497 / L2-TR): panB (Q5QVR5)
- Ignicoccus hospitalis (strain KIN4/I / DSM 18386 / JCM 14125): panB (A8A9H3)
- Janthinobacterium sp. (strain Marseille) (Minibacterium massiliensis): panB (A6T221)
- Klebsiella pneumoniae subsp. pneumoniae (strain ATCC 700721 / MGH 78578): panB (A6T4T0)
- Klebsiella variicola (strain 342) (Klebsiella pneumoniae): panB (B5Y1P5)
- Koribacter versatilis (strain Ellin345): panB (Q1IHA5)
- Kosmotoga olearia (strain ATCC BAA-1733 / DSM 21960 / TBF 19.5.1): panB (C5CFR2)
- Legionella pneumophila (strain Corby): panB (A5IAR5)
- Legionella pneumophila (strain Lens): panB (Q5WTD7)
- Legionella pneumophila (strain Paris): panB (Q5X1M8)
- Legionella pneumophila subsp. pneumophila (strain Philadelphia 1 / ATCC 33152 / DSM 7513): panB (Q5ZS58)
- Leifsonia xyli subsp. xyli (strain CTCB07): panB (Q6AFH4)
- Leptospira biflexa serovar Patoc (strain Patoc 1 / ATCC 23582 / Paris): panB (B0STK1)
- Leptospira biflexa serovar Patoc (strain Patoc 1 / Ames): panB (B0SAC5)
- Leptospira borgpetersenii serovar Hardjo-bovis (strain JB197): panB (Q04VK1)
- Leptospira borgpetersenii serovar Hardjo-bovis (strain L550): panB (Q04XX5)
- Leptospira interrogans serogroup Icterohaemorrhagiae serovar Lai (strain 56601): panB (Q8EZ98)
- Leptospira interrogans serogroup Icterohaemorrhagiae serovar copenhageni (strain Fiocruz L1-130): panB (Q72MN0)
- Leptothrix cholodnii (strain ATCC 51168 / LMG 8142 / SP-6) (Leptothrix discophora (strain SP-6)): panB (B1Y4K8)
- Listeria innocua serovar 6a (strain ATCC BAA-680 / CLIP 11262): panB (Q92AA6)
- Listeria monocytogenes serotype 4a (strain HCC23): panB (B8DC24)
- Listeria monocytogenes serotype 4b (strain CLIP80459): panB (C1KWK2)
- Listeria monocytogenes serotype 4b (strain F2365): panB (Q71YB3)
- Listeria monocytogenes serovar 1/2a (strain ATCC BAA-679 / EGD-e): panB (Q8Y601)
- Listeria welshimeri serovar 6b (strain ATCC 35897 / DSM 20650 / CCUG 15529 / CIP 8149 / NCTC 11857 / SLCC 5334 / V8): panB (A0AK07)

This is EC 2.1.2.11, 3-methyl-2-oxobutanoate hydroxymethyltransferase.
Other names: alpha-ketoisovalerate hydroxymethyltransferase; dehydropantoate hydroxymethyltransferase; ketopantoate hydroxymethyltransferase
Class: Transferases (EC 2.-.-.-) > Transferring one-carbon groups (EC 2.1.-.-) > Hydroxymethyl-, formyl- and related transferases (EC 2.1.2.-) (part 1 of 2)
